MNXR173854: cholest-4-en-3-one,NADH:oxygen oxidoreductase (26-hydroxylating)

Reaction: NADH + H(+) + O2 + cholest-4-en-3-one = (25S)-3-oxocholest-4-en-26-ol + NAD(+) + H2O
Mass and charge balanced.
EC numbers: 1.14.13.141 (Transferred entry: 1.14.15.29)

The same reaction in each source database:
- ModelSEED rxn16700 (cholest-4-en-3-one,NADH:oxygen oxidoreductase (26-hydroxylating); R09859): NADH + O2 + H+ + Cholestenone = H2O + NAD + 26-Hydroxycholest-4-en-3-one
- ModelSEED rxn23197 (cholest-4-en-3-one 26-monooxygenase; RXN-12848.c): NADH + O2 + H+ + Cholestenone = H2O + NAD + 3-oxocholest-4-en-26-ol
